Cancer-Related Cachexia: The Vicious Circle between Inflammatory Cytokines, Skeletal Muscle, Lipid Metabolism and the Possible Role of Physical Training
Cancer-Related Cachexia: The Vicious Circle between Inflammatory Cytokines, Skeletal Muscle, Lipid Metabolism and the Possible Role of Physical Training. Giuseppe Donato Mangano, et al. Int J Mol Sci. 2022 Mar;23(6):3004. PMC8949960, F2

Exercise training regulates the balance between muscle growth and muscle wasting by modulating key protein synthesis and degradation processes. In blue, the direct effect of exercise training onto the IGF1 pathway and the central role of PGC1α in modulating both IGF1 and inflammatory pathways. In red and green, the negative modulation of exercise training on the inflammatory and myostatin/activin A pathways leading to muscle wasting. Positive modulation = ; Negative modulation = .

Text mining of the figure suggests these Homo sapiens genes: IGF1, IGF1R, MTOR, IL6, ALK, SMAD2, SMAD3
